Organism: Homo sapiens
Source: CORUM
Cell line: HEK293 cells
Purification: coimmunoprecipitation
Reference: PMID 22170608

Subunits (2):
- CRY2 (cryptochrome circadian regulator 2): Cryptochrome-2
- NR3C1 (nuclear receptor subfamily 3 group C member 1): Glucocorticoid receptor

Complex: CRY2-NR3C1 complex
Circadian co-regulators, cryptochromes 1 and 2 (CRY1 and CRY2), interact with the glucocorticoid receptor (NR3C1) in a ligand-dependent fashion and globally alter the transcriptional response to glucocorticoids.
Synonyms: CRY2-GR complex
Functions: nucleus; regulation of DNA-templated transcription; circadian regulation of gene expression; cellular response to glucocorticoid stimulus
Drugs: Using luciferase reporter gene experiments in CV-1 cells, it was shown that dexamethasone increases the activity of the CRY2-NR3C1 complex (PMID: 22170608).
